Organism: Yersinia pestis bv. Antiqua (strain Angola)

Member: Uronate isomerase, gene uxaC (YpAngola_A1104), UniProt A9R1P0, EC 5.3.1.12
  D-glucuronate = D-fructuronate [RHEA:13049]
  aldehydo-D-galacturonate = keto-D-tagaturonate [RHEA:27702]
  Evidence for the pathway: by sequence model
Member: Mannonate dehydratase, gene uxuA (YpAngola_A1509), UniProt A9R4P9, EC 4.2.1.8
  D-mannonate = 2-dehydro-3-deoxy-D-gluconate + H2O [RHEA:20097]
  Cofactors: Fe(2+), Mn(2+)
  Evidence for the pathway: by sequence model

Pathway: pentose and glucuronate interconversion (carbohydrate metabolism) in Yersinia pestis bv. Antiqua (strain Angola).
